Regulated entity: Neurite_outgrowth
Type: phenotype
Organism: Homo sapiens
Identifier: SIGNOR-PH134

Curated causal relations that act on it:
- ANKRD11 (Ankyrin repeat domain-containing protein 11) up-regulates Neurite_outgrowth (phenotype) (indirect).
  Evidence (PMID 29274743; Mus musculus, brain): We showed that ANKRD11 regulates dendrite outgrowth, arborization, and spine formation via Trkb transcription and activation of its downstream effectors in the developing mouse brain.
- ARF6 (ADP-ribosylation factor 6) up-regulates Neurite_outgrowth (phenotype) (indirect).
  Evidence (PMID 14565977; Rattus norvegicus, pyramidal neuron): ARNO and ARF6 regulate axonal elongation and branching through downstream activation of phosphatidylinositol 4-phosphate 5-kinase alpha
- AUTS2 (Autism susceptibility gene 2 protein) up-regulates Neurite_outgrowth (phenotype) (indirect).
  Evidence (PMID 25533347; Homo sapiens): AUTS2 is involved in neurite outgrowth and branch formation in neurons.
- BAIAP2 (BAR/IMD domain-containing adapter protein 2) up-regulates Neurite_outgrowth (phenotype) (indirect).
  Evidence (PMID 19171758; Mus musculus, N1E-115 cell): Ectopic expression of IRSp53 in mouse neuroblastoma N1E115 cells induces neurite outgrowth . Kank inhibits IRSp53-mediated neurite outgrowth in N1E115 cells
- CYTH2 (Cytohesin-2) up-regulates Neurite_outgrowth (phenotype) (indirect).
  Evidence (PMID 14565977; Rattus norvegicus, pyramidal neuron): ARNO and ARF6 regulate axonal elongation and branching through downstream activation of phosphatidylinositol 4-phosphate 5-kinase alpha
- DPYSL2 (Dihydropyrimidinase-related protein 2) up-regulates Neurite_outgrowth (phenotype) (indirect).
  Evidence (PMID 25040932; Homo sapiens, neuron): In the non-phosphorylated state, CRMP2 binding to tubulin induces the promotion of tubulin polymerisation leading to dendrite outgrowth while
- ENAH (Protein enabled homolog) up-regulates Neurite_outgrowth (phenotype) (indirect).
  Evidence (PMID 18508258; Homo sapiens): Here we review recent findings into Ena/VASP function in neurite initiation, axon outgrowth and guidance.
- EVL (Ena/VASP-like protein) up-regulates Neurite_outgrowth (phenotype) (indirect).
  Evidence (PMID 18508258; Homo sapiens): Here we review recent findings into Ena/VASP function in neurite initiation, axon outgrowth and guidance.
- GAMT (Guanidinoacetate N-methyltransferase) up-regulates Neurite_outgrowth (phenotype) (indirect).
  Evidence (PMID 26319512; in vitro): GAMT enzyme (EC#2.1.1.2) deficiency caused by mutations in the GAMT gene (MIM# 601240) results in the depletion of creatine and accumulation of guanidinoacetate (GAA). Creatine has a buffering and transport function of high-energy phosphates in brain and muscle and is essential for growth cone migration, dendritic and axonal elongation, neurotransmitter release, and co-transmission on gamma amino butyric acid (GABA) postsynaptic receptors in the central nervous system
- GAP43 (Neuromodulin) up-regulates Neurite_outgrowth (phenotype) (indirect).
  Evidence (PMID 21938722; Mus musculus): Growth associated protein 43 (Gap43) is a neuron-specific phosphoprotein, which plays critical role in axon growth and synapses functions during neurogenesis.
- GPRIN1 (G protein-regulated inducer of neurite outgrowth 1) up-regulates Neurite_outgrowth (phenotype) (indirect).
  Evidence (PMID 22956546; Rattus norvegicus): GAP-43 and G protein regulated inducer of neurite outgrowth 1 (Gprin1) in differentiating cells.
- HNuRF (complex: SMARCA1, RBBP4, BPTF, RBBP7) up-regulates Neurite_outgrowth (phenotype) (indirect).
  Evidence (PMID 14609955; Homo sapiens, brain): Human NURF (hNURF) is enriched in brain, and we demonstrate that it regulates human Engrailed, a homeodomain protein that regulates neuronal development in the mid-hindbrain. Furthermore, we show that hNURF potentiates neurite outgrowth in cell culture. Taken together, our data suggess a role for an ISWI complex in neuronal growth.
- LRFN1 (Leucine-rich repeat and fibronectin type III domain-containing protein 1) up-regulates Neurite_outgrowth (phenotype) (indirect).
  Evidence (PMID 21736948; Homo sapiens, neuron): This study finds that all SALMs (SALMs 1–5) possess the abilityto promote neurite outgrowth and branching, as demonstrated byoverexpression and knockdown experiments.
- LRFN2 (Leucine-rich repeat and fibronectin type-III domain-containing protein 2) up-regulates Neurite_outgrowth (phenotype) (indirect).
  Evidence (PMID 21736948; Homo sapiens, neuron): This study finds that all SALMs (SALMs 1–5) possess the abilityto promote neurite outgrowth and branching, as demonstrated byoverexpression and knockdown experiments.
- LRFN3 (Leucine-rich repeat and fibronectin type-III domain-containing protein 3) up-regulates Neurite_outgrowth (phenotype) (indirect).
  Evidence (PMID 21736948; Homo sapiens, neuron): This study finds that all SALMs (SALMs 1–5) possess the abilityto promote neurite outgrowth and branching, as demonstrated byoverexpression and knockdown experiments.
- LRFN4 (Leucine-rich repeat and fibronectin type-III domain-containing protein 4) up-regulates Neurite_outgrowth (phenotype) (indirect).
  Evidence (PMID 21736948; Homo sapiens, neuron): This study finds that all SALMs (SALMs 1–5) possess the abilityto promote neurite outgrowth and branching, as demonstrated byoverexpression and knockdown experiments.
- LRFN5 (Leucine-rich repeat and fibronectin type-III domain-containing protein 5) up-regulates Neurite_outgrowth (phenotype) (indirect).
  Evidence (PMID 21736948; Homo sapiens, neuron): This study finds that all SALMs (SALMs 1–5) possess the abilityto promote neurite outgrowth and branching, as demonstrated byoverexpression and knockdown experiments.
- Microtubule_polimerization (phenotype) up-regulates Neurite_outgrowth (phenotype) (indirect).
  Evidence (PMID 28347630; Homo sapiens): Microtubules are essential for the generation, migration and differentiation of neurons. Within dendrites microtubules have also been implicated in the formation and plasticity of spines. For instance, the treatment of hippocampal neurons with low doses of the microtubule destabilizing drug Nocodazole impairs BDNF induced dendritic spine formation
- NEXMIF (Neurite extension and migration factor) up-regulates Neurite_outgrowth (phenotype) (indirect).
  Evidence (PMID 27822498; Rattus norvegicus, neuron): The X-Linked Autism Protein KIAA2022/KIDLIA Regulates Neurite Outgrowth via N-Cadherin and δ-Catenin Signaling. We found that KIDLIA is distributed exclusively in the nucleus
- RAB6A (Ras-related protein Rab-6A) up-regulates Neurite_outgrowth (phenotype) (indirect).
  Evidence (PMID 25492866; Rattus norvegicus): Cohen syndrome-associated protein COH1 physically and functionally interacts with the small GTPase RAB6 at the Golgi complex and directs neurite outgrowth. COH1 and RAB6 regulate neurite outgrowth in primary neurons
- RAB6B (Ras-related protein Rab-6B) up-regulates Neurite_outgrowth (phenotype) (indirect).
  Evidence (PMID 25492866; Rattus norvegicus): Cohen syndrome-associated protein COH1 physically and functionally interacts with the small GTPase RAB6 at the Golgi complex and directs neurite outgrowth. COH1 and RAB6 regulate neurite outgrowth in primary neurons
- RAB6C (Ras-related protein Rab-6C) up-regulates Neurite_outgrowth (phenotype) (indirect).
  Evidence (PMID 25492866; Rattus norvegicus): Cohen syndrome-associated protein COH1 physically and functionally interacts with the small GTPase RAB6 at the Golgi complex and directs neurite outgrowth. COH1 and RAB6 regulate neurite outgrowth in primary neurons
- RETREG3 (Reticulophagy regulator 3) up-regulates Neurite_outgrowth (phenotype) (indirect).
  Evidence (PMID 23939472; Homo sapiens, IMR-32 cell): We found that NRF-1 positively regulates FAM134C and ENOX1, but negatively regulates C3orf10 in human neuroblastoma IMR-32 cells and primary rat cortical neurons. In IMR-32 cells, FAM134C positively regulates and C3orf10 negatively regulates neurite outgrowth, but ENOX1 plays no role in neurite outgrowth regulation.
- SDC3 (Syndecan-3) up-regulates Neurite_outgrowth (phenotype).
  Evidence (PMID 24659894; Homo sapiens, PANC-1 cell): Syndecan-3 is a high-affinity receptor for MK and an essential component for neurite outgrowths. Therefore, this suggests that as a neurite growth-promoting factor, MK and its receptor syndecan-3 may play an important role in the perineural invasion of pancreatic cancer.
- SLITRK1 (SLIT and NTRK-like protein 1) up-regulates Neurite_outgrowth (phenotype) (indirect).
  Evidence (PMID 19640509; Homo sapiens): Phosphorylation of SLITRK1 on the CK2 phosphorylation site modulated SLITRK1-enhanced neurite outgrowth.
- SNX1-SNX32 sorting nexin complex (complex: SNX32, SNX1) up-regulates Neurite_outgrowth (phenotype) (indirect).
  Evidence (PMID 37158588; Homo sapiens): SNX32 is a component of the recently identified endosomal SNX-BAR sorting complex for promoting exit 1 (ESCPE-1), a heterodimer of SNX1/SNX2 associated with SNX5/SNX6/SNX32.In this study, we have investigated the interaction of SNX32 within the SNX family, its lipid affinity, and its role in the intracellular trafficking of CIMPR, transferrin receptor, and Basigin. We begin to define the function of SNX32 in intracellular trafficking in neuronal cell lines, revealing an important contribution to the process of neurite outgrowth.
- SNX2-SNX32 sorting nexin complex (complex: SNX32, SNX2) up-regulates Neurite_outgrowth (phenotype) (indirect).
  Evidence (PMID 37158588; Homo sapiens): SNX32 is a component of the recently identified endosomal SNX-BAR sorting complex for promoting exit 1 (ESCPE-1), a heterodimer of SNX1/SNX2 associated with SNX5/SNX6/SNX32.In this study, we have investigated the interaction of SNX32 within the SNX family, its lipid affinity, and its role in the intracellular trafficking of CIMPR, transferrin receptor, and Basigin. We begin to define the function of SNX32 in intracellular trafficking in neuronal cell lines, revealing an important contribution to the process of neurite outgrowth.
- SPAST (Spastin) up-regulates Neurite_outgrowth (phenotype) (indirect).
  Evidence (PMID 15716377; Chlorocebus aethiops, COS-7 cell): Using purified components, we also show that Spastin interacts directly with microtubules and is sufficient for severing. These studies suggest that defects in microtubule severing are a cause of axonal degeneration in human disease.
- VASP (Vasodilator-stimulated phosphoprotein) up-regulates Neurite_outgrowth (phenotype) (indirect).
  Evidence (PMID 18508258; Homo sapiens): Here we review recent findings into Ena/VASP function in neurite initiation, axon outgrowth and guidance.
- VPS13B (Intermembrane lipid transfer protein VPS13B) up-regulates Neurite_outgrowth (phenotype) (indirect).
  Evidence (PMID 25492866; Rattus norvegicus): Cohen syndrome-associated protein COH1 physically and functionally interacts with the small GTPase RAB6 at the Golgi complex and directs neurite outgrowth. COH1 and RAB6 regulate neurite outgrowth in primary neurons
- RUSC1 (AP-4 complex accessory subunit RUSC1) up-regulates Neurite_outgrowth (phenotype) by binding (indirect).
  Evidence (PMID 15024033; Homo sapiens): Overexpression studies in PC12 cells indicate that Nesca facilitates neurotrophin-dependent neurite outgrowth at nonsaturating doses of nerve growth factor (NGF).
- BRK1 (Protein BRICK1) down-regulates Neurite_outgrowth (phenotype) (indirect).
  Evidence (PMID 23939472; Homo sapiens): We found that NRF-1 positively regulates FAM134C and ENOX1, but negatively regulates C3orf10 in human neuroblastoma IMR-32 cells and primary rat cortical neurons. In IMR-32 cells, FAM134C positively regulates and C3orf10 negatively regulates neurite outgrowth, but ENOX1 plays no role in neurite outgrowth regulation.
- DSCAM (Cell adhesion molecule DSCAM) down-regulates Neurite_outgrowth (phenotype) (indirect).
  Evidence (PMID 30745319; Homo sapiens, neuron): Nuclear DSCAM and DSCAML1 impair neurite outgrowth. this demonstrates that enhanced nuclear translocation of the DSCAM and DSCAML1 ICDs profoundly impairs neurite outgrowth and development of primary cortical neurons.
- DSCAML1 (Cell adhesion molecule DSCAML1) down-regulates Neurite_outgrowth (phenotype) (indirect).
  Evidence (PMID 30745319; Homo sapiens, neuron): Nuclear DSCAM and DSCAML1 impair neurite outgrowth. this demonstrates that enhanced nuclear translocation of the DSCAM and DSCAML1 ICDs profoundly impairs neurite outgrowth and development of primary cortical neurons
- PCDH11X (Protocadherin-11 X-linked) down-regulates Neurite_outgrowth (phenotype) (indirect).
  Evidence (PMID 25687328; Homo sapiens, central nervous system): Our previous research found that protocadherin 11 X-linked protein (Pcdh11x) is predominantly expressed in neurons and has an influence on dendritic branching. In this study, gain-of-function and loss-of-function experiments revealed that Pcdh11x acts as a negative regulator of dendritic branching in cultured cortical neurons derived from embryonic day 16 mice. Overexpression of wild-type Pcdh11x (Pcdh11x-GFP) reduced dendritic complexity, whereas knockdown of Pcdh11x increased dendritic branching.